Target: PCM1
Organism: Homo sapiens
Identifier: Q15154
Protein name: Pericentriolar material 1 protein

Regulation collected from pathway and interaction resources:
1. BBS4 (BBSome complex member BBS4) activates PCM1 [HINT, HPRD, IntAct, Lit-BM-17, SPIKE, Wang; PMID 15107855, 17574030, 18000879, 18772192, 22500027, 16189514]
2. MIB1 (E3 ubiquitin-protein ligase MIB1) inhibits PCM1 [BioGRID, HINT, IntAct, SIGNOR; PMID 25795303, 26638075, 33961781, 24121310]
3. PLK4 (Serine/threonine-protein kinase PLK4) activates PCM1 [PhosphoSite, REACH, RLIMS-P, SIGNOR, Sparser, Wang, iPTMnet; PMID 26755742, 28712572, 29171762]
4. ATM (Serine-protein kinase ATM) acts on PCM1 [SPIKE; PMID 17525332]
5. Signalling regulators without a cited paper, each activates PCM1: NEK2 [Wang]; TNNI3K [PhosphoNetworks, Wang]
6. Phosphorylation at Ser372 by PLK4 [PhosphoSite, REACH, RLIMS-P, SIGNOR, Sparser; PMID 26755742, 28712572, 29171762]
7. Binding partners, no direction known: ABI2 [HPRD, SPIKE; PMID 16189514]; BBS1 [HINT, Lit-BM-17; PMID 17574030, 18000879]; CCDC14 [HINT, IntAct; PMID 26297806, 26496610, 26638075]; CCP110 [HINT, Wang; PMID 24421332, 35709258]; CDK5RAP2 [HINT, Wang; PMID 26297806, 35709258]; CEP131 [HINT, IntAct, Wang; PMID 24121310, 26297806, 26638075, 35271311]; CEP290 [HINT, IntAct, Wang; PMID 24421332, 26638075, 18772192]; CEP72 [HINT, HPRD, IntAct, Lit-BM-17, Wang; PMID 26297806, 26638075, 16189514, 19447967, 31515488, 23443559]; CSNK1D [HINT, Wang; PMID 26638075, 32707033]; DYNLL1 [HINT, Wang; PMID 26496610, 30217970]; EPS8 [HPRD, SPIKE; PMID 16189514]; EXOC8 [HPRD, SPIKE; PMID 16189514]; GABARAP [ELM, IntAct; PMID 31053714, 31519908, 28712572]; HAP1 [HPRD, SPIKE; PMID 9361024, 16713569]; ING5 [HINT, HPRD, SPIKE; PMID 33961781, 16189514]; KIAA0753 [HINT, IntAct; PMID 26297806, 26638075]; KRT15 [HPRD, SPIKE; PMID 16189514]; KRT19 [HPRD, SPIKE; PMID 16189514]; MAPRE1 [HINT, Wang; PMID 26496610, 35271311]; NECAB2 [HINT, IntAct; PMID 33961781, 27107012, 32296183]; OFD1 [HINT, IntAct, Wang; PMID 24089205, 26496610, 26638075]; PIBF1 [HINT, IntAct; PMID 26297806, 26638075]; SSX2IP [HINT, IntAct; PMID 24397932, 26638075]; TTC8 [HPRD, SPIKE; PMID 14520415, 16189514]; YWHAE [HINT, Wang; PMID 26616734, 30217970, 36931259]; YWHAZ [HINT, SPIKE; PMID 15161933, 26616734, 36931259]

Intercellular roles and location: intracellular